MNXR136655: Butyryl-CoA-hydratase

Reaction: NADH (MNXM10) + M_Butyrate_Coa (MNXM12161) = M_Crotonyl_Coa (MNXM12162) + NAD(+) (MNXM8)
Not balanced or not checked.
Compounds:
- NADH (MNXM10; chebi:57945), C21H27N7O14P2, charge -2, SMILES NC(=O)C1=CN([C@@H]2O[C@H](COP(=O)([O-])OP(=O)([O-])OC[C@H]3O[C@@H](N4C=NC5=C4N=CN=C5N)[C@H](O)[C@@H]3O)[C@@H](O)[C@H]2O)C=CC1
- M_Butyrate_Coa (MNXM12161; seedM:cpd16257)
- M_Crotonyl_Coa (MNXM12162; seedM:cpd16258)
- NAD(+) (MNXM8; chebi:57540), C21H26N7O14P2, charge -1, SMILES NC(=O)C1=CC=C[N+]([C@@H]2O[C@H](COP(=O)([O-])OP(=O)([O-])OC[C@H]3O[C@@H](N4C=NC5=C4N=CN=C5N)[C@H](O)[C@@H]3O)[C@@H](O)[C@H]2O)=C1

The same reaction in each source database:
- ModelSEED rxn11379 (Butyryl-CoA-hydratase; BUTCOAH; Butyryl_CoA_hydratase): NADH + M_Butyrate_Coa = NAD + 3 H+ + M_Crotonyl_Coa
